Organism: Homo sapiens

Regulation collected from pathway and interaction resources:
1. AR (Androgen receptor) regulates transcription of [this gene product] [HTRIdb; PMID 20610535]
2. FOXP3 (Forkhead box protein P3) regulates transcription of [this gene product] [HTRIdb; PMID 20554955]
3. YY1 (Transcriptional repressor protein YY1) induces transcription of [this gene product] [ORegAnno, DoRothEA confidence D; PMID 22951020]
4. hsa-miR-24-3p targets the mRNA of [this gene product] [miRTarBase; PMID 23142218]

Intercellular roles and location: intracellular, transmembrane

Target: ST7L
Identifier: Q8TDW4
Protein name: Suppressor of tumorigenicity 7 protein-like